NDC80 complex
Organism: Saccharomyces cerevisiae S288C
Complex Portal accession: CPX-548
Also called: Tid3 complex; Nuf2-Ndc80 complex; NDC80-NUF2-SPC24-SPC25 complex

Crucial for the stable kinetochore-microtubule attachments that are needed to sustain the centromere tensions involved in achieving proper chromosome alignment in eukaryotic cells, with a role in chromosome alignment and microtubule-dependent control of MAD1/MAD2 and dynein complexes at kinetochores. Loss-of-function mutation of any of 4 subunits in yeast causes disrupted kinetochore-microtubule binding and inactivation of the spindle checkpoint, leading to high rate of chromosome loss.

Properties: Ndc80 complex is rod-like with a globular head at each end. NDC80 and NUF2 form one head and part of rod and SPC24 and SPC25 form rest of rod and other head. SPC24 and SPC25 fold tightly together into a single globular entity. SPC24/SPC25 end of the complex appears to point to the centromere, and the NDC80/NUF2 end to the microtubule. MW=175 kDa (estimated for recombinant NDC80 complex)

Gene Ontology: attachment of spindle microtubules to kinetochore (GO:0008608); regulation of mitotic cell cycle spindle assembly checkpoint (GO:0090266); Ndc80 complex (GO:0031262); chromosome segregation (GO:0007059)

Components:
1. NUF2 (Kinetochore protein NUF2, UniProt P33895)
2. SPC25 (Kinetochore protein SPC25, UniProt P40014)
3. NDC80 (Kinetochore protein NDC80, UniProt P40460)
4. SPC24 (Kinetochore protein SPC24, UniProt Q04477)

PDB structures: 2ftx, 2FV4
Evidence: physical interaction evidence used in manual assertion (ECO:0000353); intact:EBI-1001934
References: PMID 15661517, PMID 15509863, PMID 12925767